ModelSEED biochemistry: reactions without an EC number (Secondary Database) (part 5 of 15)

2686 reactions.

rxn10249 | isotetradecanoyl-UDP-glucosyltransferase (triglucosyl) | UDP-glucose + Diglucosyl-1,2 diisotetradecanoylglycerol <=> UDP + H+ + Triglucosyl-1,2 diisotetradecanoylglycerol
rxn10250 | isopentadecanoyl-UDP-glucosyltransferase (triglucosyl) | UDP-glucose + Diglucosyl-1,2 diisopentadecanoylglycerol <=> UDP + H+ + Triglucosyl-1,2 diisopentadecanoylglycerol
rxn10251 | anteisopentadecanoyl-UDP-glucosyltransferase (triglucosyl) | UDP-glucose + Diglucosyl-1,2 dianteisopentadecanoylglycerol <=> UDP + H+ + Triglucosyl-1,2 dianteisopentadecanoylglycerol
rxn10252 | isohexadecanoyl-UDP-glucosyltransferase (triglucosyl) | UDP-glucose + Diglucosyl-1,2 diisohexadecanoylglycerol <=> UDP + H+ + Triglucosyl-1,2 diisohexadecanoylglycerol
rxn10271 | palmitoyl-UDP-glucosyltransferase (diglucosyl) | UDP-glucose + Monoglucosyl-1,2 dipalmitoylglycerol <=> UDP + H+ + Diglucosyl-1,2 dipalmitoylglycerol
rxn10272 | myristoyl-UDP-glucosyltransferase (diglucosyl) | UDP-glucose + Monoglucosyl-1,2 dimyristoylglycerol <=> UDP + H+ + Diglucosyl-1,2 dimyristoylglycerol
rxn10273 | stearoyl-UDP-glucosyltransferase (diglucosyl) | UDP-glucose + Monoglucosyl-1,2 distearoylglycerol <=> UDP + H+ + Diglucosyl-1,2 distearoylglycerol
rxn10274 | isoheptadecanoyl-UDP-glucosyltransferase (diglucosyl) | UDP-glucose + Monoglucosyl-1,2 diisoheptadecanoylglycerol <=> UDP + H+ + Diglucosyl-1,2 diisoheptadecanoylglycerol
rxn10275 | anteisoheptadecanoyl-UDP-glucosyltransferase (diglucosyl) | UDP-glucose + Monoglucosyl-1,2 dianteisoheptadecanoylglycerol <=> UDP + H+ + Diglucosyl-1,2 dianteisoheptadecanoylglycerol
rxn10276 | isotetradecanoyl-UDP-glucosyltransferase (diglucosyl) | UDP-glucose + Monoglucosyl-1,2 diisotetradecanoylglycerol <=> UDP + H+ + Diglucosyl-1,2 diisotetradecanoylglycerol
rxn10277 | isopentadecanoyl-UDP-glucosyltransferase (diglucosyl) | UDP-glucose + Monoglucosyl-1,2 diisopentadecanoylglycerol <=> UDP + H+ + Diglucosyl-1,2 diisopentadecanoylglycerol
rxn10278 | anteisopentadecanoyl-UDP-glucosyltransferase (diglucosyl) | UDP-glucose + Monoglucosyl-1,2 dianteisopentadecanoylglycerol <=> UDP + H+ + Diglucosyl-1,2 dianteisopentadecanoylglycerol
rxn10279 | isohexadecanoyl-UDP-glucosyltransferase (diglucosyl) | UDP-glucose + Monoglucosyl-1,2 diisohexadecanoylglycerol <=> UDP + H+ + Diglucosyl-1,2 diisohexadecanoylglycerol
rxn10280 | palmitoyl-UDP-glucosyltransferase (monoglucosyl) | UDP-glucose + 1,2-Diacyl-sn-glycerol dihexadecanoyl <=> UDP + H+ + Monoglucosyl-1,2 dipalmitoylglycerol
rxn10281 | myristoyl-UDP-glucosyltransferase (monoglucosyl) | UDP-glucose + 1,2-Diacyl-sn-glycerol ditetradecanoyl <=> UDP + H+ + Monoglucosyl-1,2 dimyristoylglycerol
rxn10282 | stearoyl-UDP-glucosyltransferase (monoglucosyl) | UDP-glucose + 1,2-Diacyl-sn-glycerol dioctadecanoyl <=> UDP + H+ + Monoglucosyl-1,2 distearoylglycerol
rxn10283 | isoheptadecanoyl-UDP-glucosyltransferase (monoglucosyl) | UDP-glucose + 1,2-Diisoheptadecanoyl-sn-glycerol <=> UDP + H+ + Monoglucosyl-1,2 diisoheptadecanoylglycerol
rxn10284 | anteisoheptadecanoyl-UDP-glucosyltransferase (monoglucosyl) | UDP-glucose + 1,2-Dianteisoheptadecanoyl-sn-glycerol <=> UDP + H+ + Monoglucosyl-1,2 dianteisoheptadecanoylglycerol
rxn10285 | isotetradecanoyl-UDP-glucosyltransferase (monoglucosyl) | UDP-glucose + 1,2-Diisotetradecanoyl-sn-glycerol <=> UDP + H+ + Monoglucosyl-1,2 diisotetradecanoylglycerol
rxn10286 | isopentadecanoyl-UDP-glucosyltransferase (monoglucosyl) | UDP-glucose + 1,2-Diisopentadecanoyl-sn-glycerol <=> UDP + H+ + Monoglucosyl-1,2 diisopentadecanoylglycerol
rxn10287 | anteisopentadecanoyl-UDP-glucosyltransferase (monoglucosyl) | UDP-glucose + 1,2-Dianteisopentadecanoyl-sn-glycerol <=> UDP + H+ + Monoglucosyl-1,2 dianteisopentadecanoylglycerol
rxn10288 | isohexadecanoyl-UDP-glucosyltransferase (monoglucosyl) | UDP-glucose + 1,2-Diisohexadecanoyl-sn-glycerol <=> UDP + H+ + Monoglucosyl-1,2 diisohexadecanoylglycerol
rxn10316 | palmitoyl-lipoteichoic acid synthesis (n=24), unlinked, D-alanine substituted | 24 ATP + 24 D-Alanine + Palmitoyllipoteichoic acid (n=24), linked, unsubstituted <=> 24 PPi + 24 AMP + 24 H+ + Palmitoyllipoteichoic acid (n=24), linked, D-alanine substituted
rxn10317 | myristoyl-lipoteichoic acid synthesis (n=24), unlinked, D-alanine substituted | 24 ATP + 24 D-Alanine + Myristoyllipoteichoic acid (n=24), linked, unsubstituted <=> 24 PPi + 24 AMP + 26 H+ + Myristoyllipoteichoic acid (n=24), linked, D-alanine substituted
rxn10318 | stearoyl-lipoteichoic acid synthesis (n=24), unlinked, D-alanine substituted | 24 ATP + 24 D-Alanine + Stearoyllipoteichoic acid (n=24), linked, unsubstituted <=> 24 PPi + 24 AMP + 24 H+ + Stearoyllipoteichoic acid (n=24), linked, D-alanine substituted
rxn10319 | isoheptadecanoyl-lipoteichoic acid synthesis (n=24), unlinked, D-alanine substituted | 24 ATP + 24 D-Alanine + Isoheptadecanoyllipoteichoic acid (n=24), linked, unsubstituted <=> 24 PPi + 24 AMP + 24 H+ + Isoheptadecanoyllipoteichoic acid (n=24), linked, D-alanine substituted
rxn10320 | anteisoheptadecanoyl-lipoteichoic acid synthesis (n=24), unlinked, D-alanine substituted | 24 ATP + 24 D-Alanine + Anteisoheptadecanoyllipoteichoic acid (n=24), linked, unsubstituted <=> 24 PPi + 24 AMP + 24 H+ + Anteisoheptadecanoyllipoteichoic acid (n=24), linked, D-alanine substituted
rxn10321 | isotetradecanoyl-lipoteichoic acid synthesis (n=24), unlinked, D-alanine substituted | 24 ATP + 24 D-Alanine + Isotetradecanoyllipoteichoic acid (n=24), linked, unsubstituted <=> 24 PPi + 24 AMP + 24 H+ + Isotetradecanoyllipoteichoic acid (n=24), linked, D-alanine substituted
rxn10322 | isopentadecanoyl-lipoteichoic acid synthesis (n=24), unlinked, D-alanine substituted | 24 ATP + 24 D-Alanine + Isopentadecanoyllipoteichoic acid (n=24), linked, unsubstituted <=> 24 PPi + 24 AMP + 24 H+ + Isopentadecanoyllipoteichoic acid (n=24), linked, D-alanine substituted
rxn10323 | anteisopentadecanoyl-lipoteichoic acid synthesis (n=24), unlinked, D-alanine substituted | 24 ATP + 24 D-Alanine + Anteisopentadecanoyllipoteichoic acid (n=24), linked, unsubstituted <=> 24 PPi + 24 AMP + 23 H+ + Anteisopentadecanoyllipoteichoic acid (n=24), linked, D-alanine substituted
rxn10324 | isohexadecanoyl-lipoteichoic acid synthesis (n=24), unlinked, D-alanine substituted | 24 ATP + 24 D-Alanine + Isohexadecanoyllipoteichoic acid (n=24), linked, unsubstituted <=> 24 PPi + 24 AMP + 24 H+ + Isohexadecanoyllipoteichoic acid (n=24), linked, D-alanine substituted
rxn10325 | palmitoyl-lysylphosphatidylglycerol synthesis | ATP + L-Lysine + Phosphatidylglycerol dihexadecanoyl <=> PPi + AMP + Palmitoyllysylphophatidylglycerol
rxn10326 | myristoyl-lysylphosphatidylglycerol synthesis | ATP + L-Lysine + Phosphatidylglycerol ditetradecanoyl <=> PPi + AMP + Myristoyllysylphophatidylglycerol
rxn10327 | stearoyl-lysylphosphatidylglycerol synthesis | ATP + L-Lysine + Phosphatidylglycerol dioctadecanoyl <=> PPi + AMP + Stearoyllysylphophatidylglycerol
rxn10328 | isoheptadecanoyl-lysylphosphatidylglycerol synthesis | ATP + L-Lysine + Diisoheptadecanoylphosphatidylglycerol <=> PPi + AMP + Isoheptadecanoyllysylphophatidylglycerol
rxn10329 | anteisoheptadecanoyl-lysylphosphatidylglycerol synthesis | ATP + L-Lysine + Dianteisoheptadecanoylphosphatidylglycerol <=> PPi + AMP + Anteisoheptadecanoyllysylphophatidylglycerol
rxn10330 | isotetradecanoyl-lysylphosphatidylglycerol synthesis | ATP + L-Lysine + Diisotetradecanoylphosphatidylglycerol <=> PPi + AMP + Isotetradecanoyllysylphophatidylglycerol
rxn10331 | isopentadecanoyl-lysylphosphatidylglycerol synthesis | ATP + L-Lysine + Diisopentadecanoylphosphatidylglycerol <=> PPi + AMP + Isopentadecanoyllysylphophatidylglycerol
rxn10332 | anteisopentadecanoyl-lysylphosphatidylglycerol synthesis | ATP + L-Lysine + Dianteisopentadecanoylphosphatidylglycerol <=> PPi + AMP + Anteisopentadecanoyllysylphophatidylglycerol
rxn10333 | isohexadecanoyl-lysylphosphatidylglycerol synthesis | ATP + L-Lysine + Diisohexadecanoylphosphatidylglycerol <=> PPi + AMP + Isohexadecanoyllysylphophatidylglycerol
rxn10334 | palmitoyl-cardiolipin synthase | 2 Phosphatidylglycerol dihexadecanoyl <=> Glycerol + Palmitoylcardiolipin (B. subtilis)
rxn10335 | myristoyl-cardiolipin synthase | 2 Phosphatidylglycerol ditetradecanoyl <=> Glycerol + Myristoylcardiolipin (B. subtilis)
rxn10336 | stearoyl-cardiolipin synthase | 2 Phosphatidylglycerol dioctadecanoyl <=> Glycerol + Stearoylcardiolipin (B. subtilis)
rxn10337 | isoheptadecanoyl-cardiolipin synthase | 2 Diisoheptadecanoylphosphatidylglycerol <=> Glycerol + Isoheptadecanoylcardiolipin (B. subtilis)
rxn10338 | anteisoheptadecanoyl-cardiolipin synthase | 2 Dianteisoheptadecanoylphosphatidylglycerol <=> Glycerol + Anteisoheptadecanoylcardiolipin (B. subtilis)
rxn10339 | isotetradecanoyl-cardiolipin synthase | 2 Diisotetradecanoylphosphatidylglycerol <=> Glycerol + Isotetradecanoylcardiolipin (B. subtilis)
rxn10340 | isopentadecanoyl-cardiolipin synthase | 2 Diisopentadecanoylphosphatidylglycerol <=> Glycerol + Isopentadecanoylcardiolipin (B. subtilis)
rxn10341 | anteisopentadecanoyl-cardiolipin synthase | 2 Dianteisopentadecanoylphosphatidylglycerol <=> Glycerol + Anteisopentadecanoylcardiolipin (B. subtilis)
rxn10342 | isohexadecanoyl-cardiolipin synthase | 2 Diisohexadecanoylphosphatidylglycerol <=> Glycerol + Isohexadecanoylcardiolipin (B. subtilis)
rxn10348 | alpha-amylase | Amylose <=> Maltopentaose | not balanced as written (MI:C:24/H:42/O:21/R:-2)
rxn10381 | UDP-L-Ara4N formyltransferase | 10-Formyltetrahydrofolate + uridine 5''-diphospho- <=> Tetrahydrofolate + uridine 5''-diphospho-one | BiGG ULA4NFT
rxn10382 | undecaprenyl phosphate-L-Ara4FN transferase | Undecaprenylphosphate + uridine 5''-diphospho-one <=> UDP + H+ + undecaprenyl phosphate-4-amino-4-formyl-L-arabinose | BiGG UPLA4FNT
rxn10383 | glycogen (starch) synthase | H2O + UDP-glucose + amylose(n-1) <=> UDP + H+ + Amylose | not balanced as written (CPDFORMERROR)
rxn10401 | Maltodextrin glucosidase (dextrin) | 2 H2O + Dextrin <=> 2 D-Glucose | not balanced as written (MI:R:-2)
rxn10420 | 2-phospho-L-lactate synthase | GTP + L-Lactate <=> GDP + H+ + 2-phospho-L-lactate | BiGG 2PLS
rxn10422 | 4-ketofructose 1,6-bisphosphate phosphatase | 4-ketofructose 1,6-bisphosphate <=> Phosphate + 4,5-diketo-6-deoxyfructose 1-phosphate | BiGG 4KFBPP
rxn10423 | 5-hydroxybenzimidazole synthase | Riboflavin <=> 5-hydroxybenzimidazole + unknown riboflavin degradation product | BiGG 5HBZIDS
rxn10424 | 7-mercaptoheptanoate synthase | NADH + H+ + L-Cysteine + 7-oxoheptanoic acid <=> NAD + L-Serine + 7-mercaptoheptanoic acid | BiGG 7MHS
rxn10427 | adenylate kinase (d form) | dATP + dAMP <=> 2 dADP | dG'0 -0.5 +/- 0.3 kcal/mol (openTECR); BiGG ADKd
rxn10429 | Adenosylcobalamin 5'-phosphate synthase | Adenosylcobinamide-GDP + N1-(alpha-D-ribosyl)-5-hydroxybenzimidazole <=> H+ + GMP + Adenosylcobalamin-HBI | BiGG ADOCBLS2
rxn10430 | archaeatidylinositol N-acetylglucosaminyltransferase | UDP-N-acetylglucosamine + 2,3-O-phytanyl-sn-glycero-1-phospho-myo-inositol <=> UDP + H+ + N-Acetyl-D-glucosaminyl archaetidylinositol | BiGG AGAIAGT
rxn10431 | N-acetylglucosaminylarchaeatidylinositol deacetylase | H2O + N-Acetyl-D-glucosaminyl archaetidylinositol <=> Acetate + glucosaminyl archaetidyl-myo-inositol | BiGG AGAID
rxn10433 | alpha-ketoadipate:CoA ligase | H2O + Acetyl-CoA + 2-oxohexanedioic acid <=> CoA + H+ + (R)-(homo)2citrate | BiGG AKACAL
rxn10435 | alpha-ketopimelate:CoA ligase | H2O + Acetyl-CoA + 2-oxoheptanedioic acid <=> CoA + H+ + (R)-(homo)3citrate | BiGG AKPCAL
rxn10436 | alpha-ketosubmerate:CoA ligase | H2O + Acetyl-CoA + 2-oxooctanedioic acid <=> Glycerate + Pimeloyl-CoA | BiGG AKSCAL
rxn10437 | alpha-ketosubmerate decarboxylase | H+ + 2-oxooctanedioic acid <=> CO2 + 7-oxoheptanoic acid | BiGG AKSDC
rxn10440 | archaetidylserine decarboxylase | H+ + 2,3-O-phytanyl-sn-glycero-1-phosphoserine <=> CO2 + 2,3-O-phytanyl-sn-glycero-1-phosphoethanolamine | BiGG ASD
rxn10441 | archaetidylglycerol hydrogenase | 8 NADPH + 8 H+ + 2,3-di-O-geranyl-sn-glycerol-1-phospho-3'-sn-glycerol <=> 8 NADP + 2,3-di-O-phytanyl-sn-glycerol-1-phospho-3'-sn-glycerol | BiGG ATGH
rxn10442 | archaetidylinositol hydrogenase | 8 NADPH + 8 H+ + 2,3-di-O-geranyl-sn-glycero-1-phospho-myo-inositol <=> 8 NADP + 2,3-O-phytanyl-sn-glycero-1-phospho-myo-inositol | BiGG ATIH
rxn10444 | archaetidylserine hydrogenase | 8 NADPH + 8 H+ + 2,3-di-O-geranylgeranyl-sn-glyceroserine <=> 8 NADP + 2,3-O-phytanyl-sn-glycero-1-phosphoserine | BiGG ATSH
rxn10445 | beta-lysine acetyltransferase | Acetyl-CoA + L-beta-Lysine <=> CoA + H+ + N-epsilon-acetyl-beta-lysine | BiGG BLAT
rxn10446 | beta-ribofuranosylaminobenzene 5'-phosphate synthase | H+ + PRPP + ABEE <=> CO2 + PPi + 4-(B-D-ribofuranosyl)aminobenzene 5'-phosphate | BiGG BRFAPS
rxn10451 | cob(I)alamin-HBI adenosyltransferase | ATP + H+ + Cob(I)alamin-HBI <=> Triphosphate + Adenosylcobalamin-HBI | BiGG CBLAT2
rxn10452 | cob(I)alamin degradation | Cbl <=> Cobinamide + unknown degradation product of cbl1 for adocbl-HBI synthesis | BiGG CBLD; not balanced as written (MI:-:-1)
rxn10454 | CDP-alcohol phosphatidyltransferase (glycerol 1-phosphate) | Glycerol-3-phosphate + CDP-2,3-digeranylgeranyl-sn-glycerol <=> CMP + H+ + 2,3-di-O-geranyl-sn-glycerol-1-phospho-3'-sn-glycerol phosphate | BiGG CDGGGPP3
rxn10455 | CDP-alcohol phosphatidyltransferase (glycerol 1-phosphate) (hydroxy) | Glycerol-3-phosphate + CDP-2-O-(3'-hydroxy)geranyl-3-O-geranyl-sn-glycerol <=> CMP + H+ + 2-O-(3'-hydroxy)geranyl-3-O-geranyl-sn-glycerol-1-phospho-3'-sn-glycerol phosphate | BiGG CDGGGPP4
rxn10456 | CDP-2,3-di-O-geranylgeranyl-sn-glycerol synthase | CTP + H+ + digeranylgeranylglyceryl phosphate <=> PPi + CDP-2,3-digeranylgeranyl-sn-glycerol | BiGG CDGGGS
rxn10457 | CDP-2-O-(3'-hydroxy)geranyl-3-O-geranyl-sn-glycerol synthase | CTP + H+ + 2-O-(3'-hydroxy)geranyl-3-O-geranyl-sn-glycerol <=> PPi + CDP-2-O-(3'-hydroxy)geranyl-3-O-geranyl-sn-glycerol | BiGG CDGGGS2
rxn10458 | CDP-2,3-di-O-geranylgeranyl-sn-glyceroserine O-archaetidyltransferase | L-Serine + CDP-2,3-digeranylgeranyl-sn-glycerol <=> CMP + H+ + 2,3-di-O-geranylgeranyl-sn-glyceroserine | BiGG CDGGGSAT
rxn10459 | CDP-2-O-(3'-hydroxy)geranyl-3-O-geranyl-sn-glyceroserine O-archaetidyltransferase | L-Serine + CDP-2-O-(3'-hydroxy)geranyl-3-O-geranyl-sn-glycerol <=> CMP + H+ + 2-O-(3'-hydroxy)geranyl-3-O-geranyl-sn-glyceroserine | BiGG CDGGGSAT2
rxn10460 | CDP-digeranyl-sn-glycero-myo-inositol 3-phosphatidyltransferase | L-Inositol + CDP-2,3-digeranylgeranyl-sn-glycerol <=> CMP + H+ + 2,3-di-O-geranyl-sn-glycero-1-phospho-myo-inositol | BiGG CDGGIPT
rxn10461 | CDP-digeranyl-sn-glycero-myo-inositol 3-phosphatidyltransferase (3' hydroxy) | L-Inositol + CDP-2-O-(3'-hydroxy)geranyl-3-O-geranyl-sn-glycerol <=> CMP + H+ + 2-O-(3'hydroxy)geranyl-3-O-geranyl-sn-glycero-1-phospho-myo-inositol | BiGG CDGGIPT2
rxn10464 | coenzyme F390 hydrolase (ATP) | H2O + coenzyme F390 (adenosine) <=> AMP + H+ + coenzyme ferredoxin 420-2 (oxidized) | BiGG CF3Ha
rxn10465 | coenzyme F390 hydrolase (GTP) | H2O + coenzyme F390 (guanosine) <=> H+ + GMP + coenzyme ferredoxin 420-2 (oxidized) | BiGG CF3Hg
rxn10466 | coenzyme F390 synthetase (ATP) | ATP + coenzyme ferredoxin 420-2 (oxidized) <=> PPi + coenzyme F390 (adenosine) | BiGG CF3Sa
rxn10467 | coenzyme F390 synthetase (GTP) | GTP + coenzyme ferredoxin 420-2 (oxidized) <=> PPi + coenzyme F390 (guanosine) | BiGG CF3Sg
rxn10472 | cis-homoaconitate hydrolase | H2O + cis-Homoaconitate <=> threo-isohomocitrate
rxn10477 | carbon monoxide dehydrogenase / acetyl-CoA synthase 2 | H2O + CO + 2 ferredoxin (oxidized) 2[4Fe-4S] <=> CO2 + 3 H+ + 2 ferredoxin (reduced) 2[4Fe-4S] | BiGG CODH2, CODH2r
rxn10478 | carbon monoxide dehydrogenase / acetyl-CoA synthase | H2O + Acetyl-CoA + 2 ferredoxin (oxidized) 2[4Fe-4S] + tetrahydrosarcinapterin <=> CoA + CO2 + 2 H+ + 2 ferredoxin (reduced) 2[4Fe-4S] + N5-methyl-tetrahydrosarcinapterin | BiGG CODHr
rxn10482 | cob(II)yrinic acid a,c-diamide reductase | NADH + 2 Cob(II)yrinate diamide => NAD + 2 Cob(I)yrinate diamide | dG'0 -14.4 +/- 1.5 kcal/mol (dGPredictor); BiGG CO2DAMR, CYRDAR; not balanced as written (MI:-:2/H:-1|CI:-1)
rxn10483 | Cob(II)yrinate a,c-diamide synthase (glutamine-hydrolysing) | H2O + 2 ATP + 2 L-Glutamine + Cobyrinate <=> 2 ADP + PPi + 2 L-Glutamate + H+ + Cob(II)yrinate diamide | BiGG CYRDAS; not balanced as written (MI:-:5/H:-2|CI:-3)
rxn10485 | digeranylgeranylglyceryl phosphate synthase | Geranylgeranyl diphosphate + (S)-3-O-geranylgeranylglyceryl phosphate <=> PPi + digeranylgeranylglyceryl phosphate | BiGG DGGGPS
rxn10486 | 2-O-(3'-hydroxy)geranyl-3-O-geranyl-sn-glycerol synthase | 3-hydroxy-geranylgeranyl diphosphate + (S)-3-O-geranylgeranylglyceryl phosphate <=> PPi + 2-O-(3'-hydroxy)geranyl-3-O-geranyl-sn-glycerol | BiGG DGGGPS2; also called 2-O-(3’-hydroxy)geranyl-3-O-geranyl-sn-glycerol synthase; 2-O-(3’-hydroxy)geranyl-3-O-geranyl-sn-glycerol synthase
rxn10487 | digeranyl-sn-glycerol-1-phospho-3'-sn-glycerol phosphatase | H2O + 2,3-di-O-geranyl-sn-glycerol-1-phospho-3'-sn-glycerol phosphate <=> Phosphate + 2,3-di-O-geranyl-sn-glycerol-1-phospho-3'-sn-glycerol | BiGG DGGPGP
rxn10488 | digeranyl-sn-glycerol-1-phospho-3'-sn-glycerol phosphatase (hydroxy) | H2O + 2-O-(3'-hydroxy)geranyl-3-O-geranyl-sn-glycerol-1-phospho-3'-sn-glycerol phosphate <=> Phosphate + 2-O-(3'-hydroxy)geranyl-3-O-geranyl-sn-glycerol-1-phospho-3'-sn-glycerol | BiGG DGGPGP2
rxn10489 | dihydroorotic acid dehydrogenase (f420) | S-Dihydroorotate + coenzyme ferredoxin 420-2 (oxidized) <=> Orotate + coenzyme ferredoxin 420-2 (reduced) | BiGG DHORD7
rxn10490 | 7,8-dihydronepterin 2' :3'-cyclicphosphate hydrolase | H2O + 7,8-dihydronepterin 2' :3'-cyclicphosphate <=> H+ + Dihydroneopterin phosphate | BiGG DHPCPH
rxn10491 | 7,8 dihydropteroate synthase (methanopterin) | 2-Amino-4-hydroxy-6-hydroxymethyl-7-8-dihydropteridinediphosphate + 4-(B-D-ribofuranosyl)aminobenzene 5'-phosphate <=> PPi + 7,8-dihydropterin-6-ylmethyl-4-(B-D-ribofuranosyl) aminobenzene 5'-phosphate | BiGG DHPS3
rxn10492 | 3-dehydroquinate synthase | 3,7-dideoxy-D-threo-hepto-2,6-diulosonate <=> 5-Dehydroquinate | BiGG DHQS2
rxn10493 | 6-deoxy-5-ketofructose 1-phosphate reductase | NADH + H+ + 6-deoxy-5-ketofructose 1-phosphate <=> NAD + 6-deoxy-5-ketomannitol 1-phosphate | BiGG DKFPR
rxn10494 | 6-deoxy-5-ketofructose 1-phosphate synthase | NADH + H+ + 4,5-diketo-6-deoxyfructose 1-phosphate <=> NAD + 6-deoxy-5-ketofructose 1-phosphate | BiGG DKFPS
rxn10495 | 6-deoxy-5-ketomannitol 1-phosphate:L-aspartate semialdehyde ligase | L-Aspartate4-semialdehyde + 6-deoxy-5-ketomannitol 1-phosphate <=> Glyceraldehyde3-phosphate + 3,7-dideoxy-D-threo-hepto-2-amino-6-ulosonate | BiGG DKMPASPL
rxn10496 | Dimethylamine methyltransferase | (CH3)2NH + CoM <=> Methyl CoM + monomethylamine | BiGG DMAMT
rxn10498 | dimethylallyltranstransferase (3-hydroxy) | Isopentenyldiphosphate + methyl-3-hydroxyl diphosphate <=> PPi + 3-hydroxy-geranyl diphsophate | BiGG DMATT2
rxn10499 | 7,8-didemethyl-8-hydroxy-5-deazariboflavin synthetase | H2O + 2 NADP + p-hydroxyphenylpyruvate + 4--1-D-Ribitylamino-5-aminouracil => 2 NADPH + NH3 + 2 H+ + Oxalate + 7,8-didemethyl-8-hydroxy-5-deazariboflavin | BiGG DMHDRFS
rxn10501 | 3,7-dideoxy-D-threo-hepto-2,6-diulosonate synthase | H2O + NAD + 3,7-dideoxy-D-threo-hepto-2-amino-6-ulosonate <=> NADH + NH3 + H+ + 3,7-dideoxy-D-threo-hepto-2,6-diulosonate | BiGG DOHDUS
rxn10503 | diphosphomevalonate decarboxylase 2 | 5-diphosphomevalonate <=> CO2 + methyl-3-hydroxyl diphosphate | BiGG DPMVD2
rxn10508 | coenzyme F430 precursor synthase 1 (aminase) | 2 H2O + 2 ATP + 2 L-Glutamine + Ni2+ + Precorrin 2 <=> 2 ADP + 2 Phosphate + 2 L-Glutamate + 5 H+ + coenzyme F390 precursor 1 | BiGG F430S1
rxn10509 | coenzyme F430 precursor synthase 2 (reduction) | NADH + 2 H+ + coenzyme F390 precursor 1 <=> NAD + coenzyme F430 precursor 2 | BiGG F430S2
rxn10510 | coenzyme F430 precursor synthase 3 (reduction) | NADH + H+ + coenzyme F430 precursor 2 <=> NAD + coenzyme f430 precursor 3 | BiGG F430S3
rxn10511 | coenzyme F430 precursor synthase 4 (cyclization) | coenzyme f430 precursor 3 <=> 15,17-seco-F430-17-acid | BiGG F430S4
rxn10512 | coenzyme F430 precursor synthase 5 (cyclization) | H+ + 15,17-seco-F430-17-acid <=> H2O + Factor F430 | BiGG F430S5
rxn10514 | F420H2 oxidase | O2 + 2 coenzyme ferredoxin 420-2 (reduced) <=> 2 H2O + 2 coenzyme ferredoxin 420-2 (oxidized) | BiGG F4H2O
rxn10515 | coenzyme F420-dependent N(5) N(10)-methenyltetrahydrosarcinapterin dehydrogenase | coenzyme ferredoxin 420-2 (reduced) + methenyl-tetrahydrosarcinapterin <=> H+ + coenzyme ferredoxin 420-2 (oxidized) + N5,N10-methylene-5,6,7,8-tetrahydromethanopterin | BiGG F4MTSPD
rxn10516 | coenzyme F420-dependent N(5) N(10)-methenyltetrahydrosarcinapterin reductase | coenzyme ferredoxin 420-2 (reduced) + N5,N10-methylene-5,6,7,8-tetrahydromethanopterin <=> coenzyme ferredoxin 420-2 (oxidized) + N5-methyl-tetrahydrosarcinapterin | BiGG F4MTSPR
rxn10518 | F420 dependent NADP reductase | NADPH + H+ + coenzyme ferredoxin 420-2 (oxidized) <=> NADP + coenzyme ferredoxin 420-2 (reduced) | BiGG F4NPR
rxn10519 | F420-Reducing Hydrogenase | H2 + coenzyme ferredoxin 420-2 (oxidized) <=> coenzyme ferredoxin 420-2 (reduced) | BiGG F4RHi
rxn10520 | fructose-bisphosphate oxidase | NAD + D-fructose-1,6-bisphosphate <=> NADH + H+ + 4-ketofructose 1,6-bisphosphate | BiGG FBPO
rxn10521 | formylmethanofuran dehydrogenase (b) | CO2 + H+ + 2 ferredoxin (reduced) 2[4Fe-4S] + methanofuran b <=> H2O + 2 ferredoxin (oxidized) 2[4Fe-4S] + formylmethanofuran b | BiGG FMFD(b); not balanced as written (MI:C:5/H:6/N:1/O:3|CI:-1)
rxn10522 | formylmethanofuran:H4SPT N-formyltransferase (b) | H+ + formylmethanofuran b + tetrahydrosarcinapterin <=> formyltetrahydrosarcinapterin + methanofuran b | BiGG FMFTSPFT(b); not balanced as written (MI:C:-5/H:-6/N:-1/O:-3|CI:1)
rxn10523 | farnesyltranstransferase (3-hyroxy) | Isopentenyldiphosphate + 3-hydroxy-farnesyl diphosphate <=> PPi + 3-hydroxy-geranylgeranyl diphosphate | BiGG FRTT2
rxn10524 | glucose 6-phosphate dehydrogenase (F420-Dependent) | D-glucose-6-phosphate + coenzyme ferredoxin 420-2 (oxidized) <=> 6-phospho-D-glucono-1-5-lactone + coenzyme ferredoxin 420-2 (reduced) | BiGG G6PDH3
rxn10525 | gamma-F420-0:gamma-L-glutamate ligase | L-Glutamate + GTP + coenzyme ferredoxin 420-0 <=> Phosphate + GDP + H+ + coenzyme ferredoxin 420-1 | BiGG GF4GL-0
rxn10526 | gamma-F420-1:gamma-L-glutamate ligase | L-Glutamate + GTP + coenzyme ferredoxin 420-1 <=> Phosphate + GDP + H+ + coenzyme ferredoxin 420-2 (oxidized) | BiGG GF4GL-1
rxn10527 | gamma-F420-2:gamma-L-glutamate ligase | L-Glutamate + GTP + coenzyme ferredoxin 420-2 (oxidized) <=> Phosphate + GDP + H+ + coenzyme ferredoxin 420-3 | BiGG GF4GL-2
rxn10528 | gamma-F420-3:gamma-L-glutamate ligase | L-Glutamate + GTP + coenzyme ferredoxin 420-3 <=> Phosphate + GDP + H+ + coenzyme ferredoxin 420-4 | BiGG GF4GL-3
rxn10529 | gamma-F420-4:gamma-L-glutamate ligase | L-Glutamate + GTP + coenzyme ferredoxin 420-4 <=> Phosphate + GDP + H+ + coenzyme ferredoxin 420-5 | BiGG GF4GL-4
rxn10530 | gamma-F420-5:gamma-L-glutamate ligase | L-Glutamate + GTP + coenzyme ferredoxin 420-5 <=> Phosphate + GDP + H+ + coenzyme ferredoxin 420-6 | BiGG GF4GL-5
rxn10531 | gamma-F420-6:gamma-L-glutamate ligase | L-Glutamate + GTP + coenzyme ferredoxin 420-6 <=> Phosphate + GDP + H+ + coenzyme ferredoxin 420-7 | BiGG GF4GL-6
rxn10532 | geranylgeranylglyceryl phosphate synthase | Glycerol-3-phosphate + Geranylgeranyl diphosphate <=> PPi + (S)-3-O-geranylgeranylglyceryl phosphate | BiGG GGGPS
rxn10533 | glucan 1,4-alpha-glucosidase | H2O + Glycogen <=> D-Glucose + glycogen(n-1) | BiGG GLCGSD; not balanced as written (MI:C:6/H:10/O:5)
rxn10535 | glutamate synthase (F420) | 2-Oxoglutarate + L-Glutamine + coenzyme ferredoxin 420-2 (reduced) <=> 2 L-Glutamate + coenzyme ferredoxin 420-2 (oxidized) | BiGG GLUS(F420)
rxn10536 | Glutamyl-tRNA synthetase (Gln) | ATP + L-Glutamate + tRNA(Gln) <=> PPi + AMP | not balanced as written (MI:C:-15/H:-19/N:-6/O:-6/R:-1)
rxn10538 | geranyltranstransferase (3-hydroxy) | Isopentenyldiphosphate + 3-hydroxy-geranyl diphsophate <=> PPi + 3-hydroxy-farnesyl diphosphate | BiGG GRTT2
rxn10539 | GTP cyclohydrolase III | 2 H2O + GTP <=> Formate + H+ + triaminopyrimidine triphosphate | BiGG GTPCIII
rxn10540 | dihydromethanoterin reductase | 7,8-Dihydromethanopterin + coenzyme ferredoxin 420-2 (reduced) <=> H4MPT + coenzyme ferredoxin 420-2 (oxidized) | BiGG H2MPTR
rxn10544 | tetrahydromethanopterin glutamate lyase (GTP) | L-Glutamate + GTP + H4MPT <=> Phosphate + GDP + H+ + tetrahydrosarcinapterin | BiGG H4MPTGL(gtp)
rxn10545 | tetrahydromethanopterin synthesis reaction 10 | H2O + 7,8-dihydropterin-6-ylmethyl-1-(4-aminophenyl)-1-deoxy-D-ribitol 5'-phosphate <=> Phosphate + 7,8-dihydropterin-6-ylmethyl-1-(4-aminophenyl)-1-deoxy-D-ribitol | BiGG H4MPTS10
rxn10546 | tetrahydromethanopterin synthesis reaction 11 | PRPP + 7,8-dihydropterin-6-ylmethyl-1-(4-aminophenyl)-1-deoxy-D-ribitol <=> PPi + 7,8-dihydropterin-6-ylmethyl-1-(4-aminophenyl)-1-deoxy-5-[1-A-D-ribofuranosyl 5'-phosphate]-D-ribitol | BiGG H4MPTS11
rxn10547 | tetrahydromethanopterin synthesis reaction 12 | ATP + 7,8-dihydropterin-6-ylmethyl-1-(4-aminophenyl)-1-deoxy-5-[1-A-D-ribofuranosyl 5'-phosphate]-D-ribitol <=> ADP + 7,8-dihydropterin-6-ylmethyl-1-(4-aminophenyl)-1-deoxy-5-[1-A-D-ribofuranosyl 5'-diphosphate]-D-ribitol | BiGG H4MPTS12
rxn10548 | tetrahydromethanopterin synthesis reaction 13 | ATP + 7,8-dihydropterin-6-ylmethyl-1-(4-aminophenyl)-1-deoxy-5-[1-A-D-ribofuranosyl 5'-diphosphate]-D-ribitol <=> ADP + 7,8-dihydropterin-6-ylmethyl-1-(4-aminophenyl)-1-deoxy-5-[1-A-D-ribofuranosyl 5'-triphosphate]-D-ribitol | BiGG H4MPTS13
rxn10549 | tetrahydromethanopterin synthesis reaction 14 | (S)-2-Hydroxyglutarate + 7,8-dihydropterin-6-ylmethyl-1-(4-aminophenyl)-1-deoxy-5-[1-A-D-ribofuranosyl 5'-triphosphate]-D-ribitol <=> PPi + didemethylated 7,8-dihydromethanopterin | BiGG H4MPTS14
rxn10550 | tetrahydromethanopterin synthesis reaction 15 | S-Adenosyl-L-methionine + didemethylated 7,8-dihydromethanopterin <=> S-Adenosyl-homocysteine + H+ + monomethylated 7,8-dihydromethanoterin | BiGG H4MPTS15
rxn10551 | tetrahydromethanopterin synthesis reaction 16 | S-Adenosyl-L-methionine + monomethylated 7,8-dihydromethanoterin <=> S-Adenosyl-homocysteine + H+ + 7,8-Dihydromethanopterin | BiGG H4MPTS16
rxn10552 | tetrahydromethanopterin synthesis reaction 9 | 7,8-dihydropterin-6-ylmethyl-4-(B-D-ribofuranosyl) aminobenzene 5'-phosphate + coenzyme ferredoxin 420-2 (reduced) <=> 7,8-dihydropterin-6-ylmethyl-1-(4-aminophenyl)-1-deoxy-D-ribitol 5'-phosphate + coenzyme ferredoxin 420-2 (oxidized) | BiGG H4MPTS9
rxn10553 | hydroxyarchaetidylserine decarboxylase | H+ + 2-O-(3'-hydroxy)phytanyl-3-O-phytanyl-sn-glycero-l-phosphoserine <=> CO2 + 2-O-(3'-hydroxy)phytanyl-3-O-phytanyl-sn-glycero-l-phosphoethanolamine | BiGG HASD
rxn10554 | hydroxyarchaetidylglycerol hydrogenase | 7 NADPH + 7 H+ + 2-O-(3'-hydroxy)geranyl-3-O-geranyl-sn-glycerol-1-phospho-3'-sn-glycerol <=> 7 NADP + 2-O-(3'-hydroxy)phytanyl-3-O-phytanyl-sn-glycerol-1-phospho-3'-sn-glycerol | BiGG HATGH
rxn10555 | hydroxyarchaetidylinositol hydrogenase | 7 NADPH + 7 H+ + 2-O-(3'hydroxy)geranyl-3-O-geranyl-sn-glycero-1-phospho-myo-inositol <=> 7 NADP + 2-O-(3'-hydroxyl)phytanyl-3-O-phytanyl-sn-glycero-1-phospho-myo-inositol | BiGG HATIH
rxn10556 | hydroxyarchaetidylserine hydrogenase | 7 NADPH + 7 H+ + 2-O-(3'-hydroxy)geranyl-3-O-geranyl-sn-glyceroserine <=> 7 NADP + 2-O-(3'-hydroxy)phytanyl-3-O-phytanyl-sn-glycero-l-phosphoserine | BiGG HATSH
rxn10561 | indolepyruvate ferredoxin oxidoreductase | CoA + Indolepyruvate + 2 ferredoxin (oxidized) 2[4Fe-4S] <=> CO2 + H+ + S-2-(Indol-3-yl)acetyl-CoA + 2 ferredoxin (reduced) 2[4Fe-4S] | BiGG IOR
rxn10562 | indolepyruvate ferredoxin oxidoreductase (phenylpyvurate) | CoA + Phenylpyruvate + 2 ferredoxin (oxidized) 2[4Fe-4S] <=> CO2 + H+ + Phenylacetyl-CoA + 2 ferredoxin (reduced) 2[4Fe-4S] | BiGG IOR2
rxn10563 | indolepyruvate ferredoxin oxidoreductase (hydroxyphenylpyvurate) | CoA + p-hydroxyphenylpyruvate + 2 ferredoxin (oxidized) 2[4Fe-4S] <=> CO2 + H+ + 4-Hydroxyphenylacetyl-CoA + 2 ferredoxin (reduced) 2[4Fe-4S] | BiGG IOR3
rxn10564 | isopentenyl diphosphate isomerase (type3) | NADH + H+ + Isopentenyldiphosphate + coenzyme ferredoxin 420-2 (oxidized) <=> NAD + DMAPP + coenzyme ferredoxin 420-2 (reduced) | BiGG IPDDI3x
rxn10565 | isopentenyl diphosphate isomerase (type3) | NADPH + H+ + Isopentenyldiphosphate + coenzyme ferredoxin 420-2 (oxidized) <=> NADP + DMAPP + coenzyme ferredoxin 420-2 (reduced) | BiGG IPDDI3y
rxn10566 | LPPG:Fo 2-phospho-L-lactate transferase | 7,8-didemethyl-8-hydroxy-5-deazariboflavin + lactyl-(2)-diphospho-(5')-guanosine <=> H+ + GMP + coenzyme ferredoxin 420-0 | BiGG LPFPLT
rxn10567 | LPPG synthetase | GTP + H+ + 2-phospho-L-lactate <=> PPi + lactyl-(2)-diphospho-(5')-guanosine | BiGG LPPGS
rxn10569 | Methyl-coenzyme M reductase | Methyl CoM + HTP <=> Methane + heterodisulfide | BiGG MCR
rxn10572 | Monomethylamine methyltransferase | CoM + monomethylamine <=> NH3 + Methyl CoM | BiGG MMAMT
rxn10574 | Methylthiol: coenzyme M methyltransferase | Methyl sulfide + CoM <=> MTTL + Methyl CoM | BiGG MTCMMT
rxn10575 | Methenyl-H4SPt cyclohydrolase | H+ + formyltetrahydrosarcinapterin <=> H2O + methenyl-tetrahydrosarcinapterin | BiGG MTSPC
rxn10579 | Nalpha-(beta-alanyl)-L-histidine hydrolase | H2O + L-Carnosine <=> beta-Alanine + L-Histidine | BiGG NBAHH; also called Histidine dipeptidase
rxn10580 | nitrogenase | 32 H2O + 32 ATP + N2 + 8 ferredoxin (reduced) 2[4Fe-4S] <=> 32 ADP + 32 Phosphate + 2 NH3 + 22 H+ + H2 + 8 ferredoxin (oxidized) 2[4Fe-4S] | BiGG NIT_n1p4
rxn10582 | Nicotinate-nucleotide 5-hydroxybenzimidazole phosphoribosyltransferase | Nicotinate ribonucleotide + 5-hydroxybenzimidazole <=> H+ + Niacin + N1-(5-Phospho-alpha-D-ribosyl)-5-hydroxybenzimidazole | BiGG NN5HBPRT
rxn10585 | 2-oxoglutarate synthase (reversible) | CoA + 2-Oxoglutarate + 2 ferredoxin (oxidized) 2[4Fe-4S] <=> CO2 + H+ + Succinyl-CoA + 2 ferredoxin (reduced) 2[4Fe-4S] | BiGG OORr
rxn10588 | pyruvate synthase | CoA + Pyruvate + 2 ferredoxin (oxidized) 2[4Fe-4S] <=> CO2 + Acetyl-CoA + H+ + 2 ferredoxin (reduced) 2[4Fe-4S] | BiGG POR2
rxn10589 | pyruvate synthase | CoA + 2-Oxobutyrate + 2 ferredoxin (oxidized) 2[4Fe-4S] <=> CO2 + H+ + Propionyl-CoA + 2 ferredoxin (reduced) 2[4Fe-4S] | BiGG POR3
rxn10592 | 2-phosphosulfolactate phosphatase | H2O + L-sulfolactyl phosphate <=> Phosphate + L-sulfolactate | BiGG PSLP
rxn10593 | phosphosulfolactate synthase | Phosphoenolpyruvate + Sulfite <=> L-sulfolactyl phosphate | BiGG PSLS
rxn10597 | alpha-ribazole 5-phosphate phosphatase | H2O + N1-(5-Phospho-alpha-D-ribosyl)-5-hydroxybenzimidazole <=> Phosphate + N1-(alpha-D-ribosyl)-5-hydroxybenzimidazole | BiGG RZ5PP2
rxn10598 | sulfoethylcysteine synthase | NADH + 2 H+ + 2-(sulfomethyl)thiazolidine-4-carboxylic acid <=> NAD + sulfoethylcysteine | BiGG SECS
rxn10606 | triaminopyrimidine triphosphate phosphorilase | H2O + triaminopyrimidine triphosphate <=> PPi + H+ + 2,5-Diamino-6-(5'-phosphoribosylamino)-4-pyrimidineone | BiGG TAPTPP
rxn10607 | triaminopyrimidine triphosphate phosphomutase | triaminopyrimidine triphosphate <=> H2O + PPi + 7,8-dihydronepterin 2' :3'-cyclicphosphate | BiGG TAPTPPM
rxn10610 | threo-iso(homo)2citrate dehydrogenase | NAD + (-)threo-iso(homo)2citrate <=> NADH + CO2 + 2-oxoheptanedioic acid | BiGG TIH2CD
rxn10611 | threo-iso(homo)3citrate dehydrogenase | NAD + (-)threo-iso(homo)3citrate <=> NADH + CO2 + 2-oxooctanedioic acid | BiGG TIH3CD
rxn10612 | threo-isohomocitrate dehydrogenase | NAD + threo-isohomocitrate <=> NADH + CO2 + 2-oxohexanedioic acid | BiGG TIHCD
rxn10615 | thiosulfate reductase | H2S2O3 + H2 => H+ + Sulfite + H2S | BiGG TSR
rxn10618 | 2-oxoisovalerate ferredoxin reductase | CoA + 3-Methyl-2-oxobutanoate + 2 ferredoxin (oxidized) 2[4Fe-4S] <=> CO2 + H+ + Isobutyryl-CoA + 2 ferredoxin (reduced) 2[4Fe-4S] | BiGG VOR